MNXR134289: reaction in the MetaNetX namespace

Reaction: 7alpha-hydroxyandrost-4-ene-3,17-dione = androst-4-ene-3,17-dione
Not balanced or not checked.

The same reaction in each source database:
- ModelSEED rxn01342: Androstenedione = 7alpha-Hydroxyandrostenedione
